Long noncoding RNAs in head and neck cancer
Long noncoding RNAs in head and neck cancer. Xiuhua Li, et al. Oncotarget. 2017 Feb 7;8(6):10726-10740. PMC5354695, Figure 1

a. The lncRNA-ROR promotes tumor chemoresistance by repressing P53 expression. b. The lncRNA PTCSC2 inhibits tumor cell cycle progression. c. The lncRNA LOC401317 inhibits tumor cell cycle progression by inducing P21 expression and repressing cyclin D1 and E1 expression, and promotes apoptosis by inducing PARP and caspase 3 expression; lncRNA LOC401317 expression is induced by p53 activity. d. The lncRNA NAMA represses tumor growth, and its expression is induced by cell cycle arrest and apoptosis. e. The lncRNA PTCSC2 inhibits tumor cell cycle progression and promotes apoptosis; f. The lncRNA NEAT1 promotes cell cycle progression by inhibiting the miR-107/ CDK6 pathway. g. The lncRNA PVT1 promotes tumor cell cycle progression by inducing cyclin D1 expression and promotes cell proliferation by inducing TSHR expression and recruiting EZH2 to repress the expression of tumor-suppressor genes. h. lncRNA-LET inhibits tumor cell proliferation and promotes apoptosis. LET is inhibited by EZH2-mediated H3K27 methylation. i. The lncRNA HOTAIR promotes cell proliferation by inducing PTEN expression, promotes metastasis by recruiting EZH2 to accelerate the EMT, and promotes tumor angiogenesis by inducing VEGF-A and HSP70 expression. j. The lncRNA HNF1A-AS promotes metastasis by accelerating the EMT. k. The lncRNA FOXCUT promotes invasion and metastasis by inducing FOXC1 expression. l. The lncRNA AFAP1-AS1 promotes metastasis by inducing AFAP1 expression. m. The lncRNA MEG3 promotes metastasis and is inhibited by miR-269-induced DNA methylation. n. The lncRNA H19 promotes tumorigenesis by regulating DNA methylation. o. The lncRNA MALAT1 increases CSC activity by inhibiting miR-1 expression.

Automatic matches of the figure's words to Homo sapiens gene names (unchecked): PTCSC2, NAMA, PTCSC3, NEAT1, CDK6, PVT1, TSHR, EZH2, HOTAIR, PTEN, CDH1, VEGFA, FOXCUT, FOXC1, H19, MEG3, DNMT3B
